Reaction: S 3 hydroxy 6Z octadecenyl CoA (MNXM1091835) = Trans cis octadeca 2 6 dienoyl CoA (MNXM1094073) + H2O (WATER)
Not balanced or not checked.

The same reaction in each source database:
- BiGG: H2O H2O + Trans cis octadeca 2 6 dienoyl CoA = S  3 hydroxy  6Z  octadecenyl CoA

Names: 3 hydroxyacyl CoA dehydratase 3 hydroxy 6Z octadecenyl CoA

Source identifiers: BiGG ECOAH32
MetaNetX MNXR156106
